Pathway: L-valine biosynthesis
Organism: Burkholderia pseudomallei (strain 1106a)

Class: Amino-acid biosynthesis

Sub-pathway: L-valine from pyruvate
Step 2 of 4: Ketol-acid reductoisomerase (NADP(+)), gene ilvC (BURPS1106A_1283), UniProt A3NT91, EC 1.1.1.86
  (2R)-2,3-dihydroxy-3-methylbutanoate + NADP(+) = (2S)-2-acetolactate + NADPH + H(+) [RHEA:22068]
  (2R,3R)-2,3-dihydroxy-3-methylpentanoate + NADP(+) = (S)-2-ethyl-2-hydroxy-3-oxobutanoate + NADPH + H(+) [RHEA:13493]
  Cofactors: Mg(2+)
  Evidence for the pathway: by sequence model
Step 3 of 4: Dihydroxy-acid dehydratase, gene ilvD (BURPS1106A_1027), UniProt A3NSI6, EC 4.2.1.9
  (2R)-2,3-dihydroxy-3-methylbutanoate => 3-methyl-2-oxobutanoate + H2O [RHEA:24809]
  (2R,3R)-2,3-dihydroxy-3-methylpentanoate => (S)-3-methyl-2-oxopentanoate + H2O [RHEA:27694]
  Cofactors: [2Fe-2S] cluster, Mg(2+)
  Function: Functions in the biosynthesis of branched-chain amino acids. Catalyzes the dehydration of (2R,3R)-2,3-dihydroxy-3-methylpentanoate (2,3-dihydroxy-3-methylvalerate) into 2-oxo-3-methylpentanoate (2-oxo-3-methylvalerate) and of (2R)-2,3-dihydroxy-3-methylbutanoate (2,3-dihydroxyisovalerate) into 2-oxo-3-methylbutanoate (2-oxoisovalerate), the penultimate precursor to L-isoleucine and L-valine, respectively.
  Evidence for the pathway: by sequence model
